MNXR131957: hyaluronan synthase

Reaction: UDP + beta-D-Glucuronosyl-(1-3)-N-acetyl-beta-D-glucosaminyl-(1-4)-beta-D-glucuronosyl-(1-3)-(nascent hyaluronan) = UDP-alpha-D-glucuronate + N-Acetyl-beta-D-glucosaminyl-(1-4)-beta-D-glucuronosyl-(1-3)-(nascent hyaluronan)
Not balanced or not checked.
Compounds:
- UDP (MNXM1102128; chebi:58223), C9H11N2O12P2, charge -3, SMILES O=C1C=CN([C@@H]2O[C@H](COP(=O)([O-])OP(=O)([O-])[O-])[C@@H](O)[C@H]2O)C(=O)N1
- beta-D-Glucuronosyl-(1-3)-N-acetyl-beta-D-glucosaminyl-(1-4)-beta-D-glucuronosyl-(1-3)-(nascent hyaluronan) (MNXM167295; sabiorkM:28714)
- UDP-alpha-D-glucuronate (MNXM1104890; chebi:58052), C15H19N2O18P2, charge -3, SMILES O=C1C=CN([C@@H]2O[C@H](COP(=O)([O-])OP(=O)([O-])O[C@H]3O[C@H](C(=O)[O-])[C@@H](O)[C@H](O)[C@H]3O)[C@@H](O)[C@H]2O)C(=O)N1
- N-Acetyl-beta-D-glucosaminyl-(1-4)-beta-D-glucuronosyl-(1-3)-(nascent hyaluronan) (MNXM168445; sabiorkM:28715)
EC numbers: 2.4.1.212 (hyaluronan synthase)

The same reaction in each source database:
- SABIO-RK 13337: UDP-D-glucuronate + N-Acetyl-beta-D-glucosaminyl-(1-4)-beta-D-glucuronosyl-(1-3)-(nascent hyaluronan) = UDP + beta-D-Glucuronosyl-(1-3)-N-acetyl-beta-D-glucosaminyl-(1-4)-beta-D-glucuronosyl-(1-3)-(nascent hyaluronan)
